Mitochondrial Dysfunction and Mitochondrial-Produced Reactive Oxygen Species: New Targets for Neurogenic Hypertension?
Mitochondrial Dysfunction and Mitochondrial-Produced Reactive Oxygen Species: New Targets for Neurogenic Hypertension?. Matthew C. Zimmerman, et al. Hypertension. 2009 Feb;53(2):112-114. PMC2692314, F1

Chan et al. provide evidence indicating that AngII stimulation of neurons in the RVLM increases NADPH oxidase-derived ROS, which in turn damage mitochondrial ETC complexes leading to an increase in mitochondrial-produced ROS (solid-line arrows). Additional experiments utilizing mitochondrial-targeted antioxidants, such as SOD2, are needed to determine the downstream signaling events mediated by mitochondrial-produced ROS. Possible targets of mitochondrial-produced ROS include redox sensitive transcription factors (TF) and/or ion channels (broken-line arrows).
